ATP:5-methyldeoxycytidine-5'-phosphate phosphotransferase
KEGG reaction R04235

Equation:
ATP + Deoxy-5-methylcytidylate <=> ADP + 5-Methyldeoxycytidine diphosphate

Compounds:
ATP (C00002, C10H16N5O13P3)
ADP (C00008, C10H15N5O10P2)
Deoxy-5-methylcytidylate (C03495, C10H16N3O7P)
5-Methyldeoxycytidine diphosphate (C04187, C10H17N3O10P2)

Substrate-product pairs:
ATP / ADP (RC00002)
Deoxy-5-methylcytidylate / 5-Methyldeoxycytidine diphosphate (RC00002)

Enzymes:
5-methyldeoxycytidine-5'-phosphate kinase (EC 2.7.4.19)

Cross-references:
RHEA: 11399
